CHADL (Homo sapiens): relations recorded in Comparative Toxicogenomics Database
Gene-to-gene relations here were derived automatically, often by joining two papers through a shared chemical. They need not mean that one gene acts on the other.

CHADL has its expression controlled by TGFB1 [PMID 30165855].
CHADL is affected by 17beta-estradiol [PMID 30165855]; Resveratrol [PMID 23557933]; aflatoxin B1 [PMID 22100608]; benzo[a]pyrene [PMID 27901495]; cisplatin [PMID 27392435]; rotenone [PMID 29955902]; sodium arsenite [PMID 34032870]; valproic acid [PMID 29154799].